Organisms with evidence: Arabidopsis thaliana, Petunia x hybrida, Rhodopseudomonas palustris CGA009, Hypericum calycinum, Lithospermum erythrorhizon, Sphingomonas sp. SYK6, Petroselinum crispum, Saccharomyces cerevisiae, Aromatoleum aromaticum EbN1, Homo sapiens, Pseudomonas sp. CBS3
Source: MetaCyc

Steps:
1. 4-coumarate + coenzyme A + ATP => (E)-4-coumaroyl-CoA + AMP + diphosphate (EC 6.2.1.12)
   enzyme: 4-coumarate coenzyme A ligase [Arabidopsis thaliana], encoded by 4CL2 (At3g21240), 4CL1 (At1g51680), 4CL3 (At1g65060), 4CL5
   enzyme: 4-coumarate:CoA ligase [Petunia x hybrida], encoded by CNL (I3PB36); located in peroxisome
   enzyme: 4-coumarate-CoA ligase [Rhodopseudomonas palustris], encoded by couB (Q6N8W6); cofactors: Mg2+
   enzyme: 4-coumarate:CoA ligase [Hypericum calycinum], encoded by CNL (J9ZU73); activated by Mg2+, K+; located in peroxisome
   enzyme: 4-coumarate coenzyme A ligase [Lithospermum erythrorhizon], encoded by LE4CL-1 (Q42879); activated by Mg2+ (allosteric); located in cytosol
   enzyme: 4-coumaroyl-CoA synthetase [Sphingomonas sp. SYK6], encoded by ferA (Q8RR27)
   enzyme: 4-coumarate coenzyme A ligase, gene not recorded
   enzyme: 4-coumarate--CoA ligase [Petroselinum crispum], encoded by 4CL2 (P14913); cofactors: Mg2+
   enzyme: 4-coumarate coenzyme A ligase, gene not recorded; cofactors: Mg2+
2. (E)-4-coumaroyl-CoA + H2O => 3S-(4-hydroxyphenyl)-3-hydroxy-propanoyl-CoA (EC 4.2.1.17)
   enzyme: 4-coumaroyl-CoA hydratase [Sphingomonas sp. SYK6], encoded by ferB (Q8RR28)
   enzyme: 4-coumaroyl-CoA hydratase [Rhodopseudomonas palustris], encoded by couA (Q6N8W7)
3. 3S-(4-hydroxyphenyl)-3-hydroxy-propanoyl-CoA + NAD+ => 3-(4-hydroxyphenyl)-3-oxo-propanoyl-CoA + NADH + H+ (EC 1.1.1.35)
   no enzyme is linked to this step in the database
4. 3-(4-hydroxyphenyl)-3-oxo-propanoyl-CoA + coenzyme A => 4-hydroxybenzoyl-CoA + acetyl-CoA (EC 2.3.1.16)
   enzyme: 3-oxoacyl CoA thiolase [Saccharomyces cerevisiae], encoded by POT1 (YIL160C)
   enzyme: 3-(4-hydroxyphenyl)-3-oxo-propanoyl-CoA thiolase [Aromatoleum aromaticum], encoded by tioL (Q5P8S8)
   enzyme: 3-ketoacyl-CoA thiolase, peroxisomal [Homo sapiens], encoded by ACAA1 (P09110); located in peroxisome
5. 4-hydroxybenzoyl-CoA + H2O => H+ + 4-hydroxybenzoate + coenzyme A (EC 3.1.2.23)
   enzyme: 4-hydroxybenzoyl-CoA thioesterase [Pseudomonas sp. CBS3], encoded by fcbC (P56653)

Genes (14): 4CL2, CNL, couB, 4CL1, LE4CL-1, ferA, 4CL3, 4CL5, ferB, couA, POT1, tioL, ACAA1, fcbC

The pathway described above is: 4-hydroxybenzoate biosynthesis III (plants)

Identifier: PWY-6435
Pathway class: 4-Hydroxybenzoate Biosynthesis
Expected taxonomic range: Viridiplantae
Expected taxonomic range: Viridiplantae
